Causal activity model. Organism: Homo sapiens.

1. protein-macromolecule adaptor activity, enabled by RAD54B [PMID 25384516]
   input: MDM2 [PMID 25384516]; MDM4 [PMID 25384516]
   occurs in: nucleoplasm [PMID 25384516]
   part of: negative regulation of signal transduction by p53 class mediator [PMID 25384516]
   provides input for step 2 (MDM4 enzyme activator activity) [PMID 25384516]

2. enzyme activator activity, enabled by MDM4 [PMID 25384516]
   input: MDM2 [PMID 25384516]
   occurs in: nucleoplasm [PMID 25384516]
   part of: negative regulation of signal transduction by p53 class mediator [PMID 25384516]
   directly positively regulates (+) step 3 (MDM2 ubiquitin protein ligase activity) [PMID 25384516]

3. ubiquitin protein ligase activity, enabled by MDM2 [PMID 29681526]
   input: TP53 [PMID 25384516]
   occurs in: nucleoplasm [PMID 12915590]
   part of: ubiquitin-dependent protein catabolic process (part of negative regulation of signal transduction by p53 class mediator) [PMID 16173922]
   directly negatively regulates (-) step 4 (TP53 promoter-specific chromatin binding) [PMID 25384516]

4. promoter-specific chromatin binding, enabled by TP53 [PMID 24652652]
   occurs in: nucleoplasm [PMID 12915590]
   part of: signal transduction by p53 class mediator [PMID 25384516]

Gene products: MDM2, MDM4, RAD54B, TP53

Model: Negative regulation of signal transduction by p53 by RAD54B (Human)